Jerby2010_Liver_Metabolism (BioModels MODEL1009150002): Glycine, Serine, and Threonine Metabolism
Organism: an unnamed organism
26 reactions and 24 genes.

reaction | equation | compartment | EC | gene rule | PMID
DMGDHm: dimethylglycine dehydrogenase, mitochondrial | N,N-Dimethylglycine + FAD + H2O => FADH2 + Formaldehyde + Sarcosine | mitochondrion | - | 29958.1 | -
GLYOp: glycine oxidase, perixosomal | Glycine + H2O + O2 => Glyoxylate + Hydrogen peroxide + Ammonium | peroxisome | 1.4.3.19, 1.4.3.3 | - | -
SPTix: serine-pyruvate aminotransferase (irreversible), peroxisomal | Pyruvate + L-Serine => L-Alanine + Hydroxypyruvate | peroxisome | 2.6.1.51 | 189.1 | -
ALASm: 5-aminolevulinate synthase | Glycine + H+ + Succinyl-CoA => 5-Amino-4-oxopentanoate + CO2 + CoA | mitochondrion | 2.3.1.37 | (212.1) or (23464.1) or (211.2) or (211.1) | -
PGCD: phosphoglycerate dehydrogenase | 3-Phospho-D-glycerate + NAD+ => 3-Phosphohydroxypyruvate + H+ + NADH | cytoplasm | 1.1.1.95 | 26227.1 | -
PSERT: phosphoserine transaminase | 3-Phosphohydroxypyruvate + L-Glutamate => 2-Oxoglutarate + O-Phospho-L-serine | cytoplasm | 2.6.1.52 | (29968.1) or (29968.2) | -
PSP_L: phosphoserine phosphatase (L-serine) | H2O + O-Phospho-L-serine => Phosphate + L-Serine | cytoplasm | 3.1.3.3 | (5723.1) or (8781.1) | -
GHMT2r: glycine hydroxymethyltransferase, reversible | L-Serine + 5,6,7,8-Tetrahydrofolate <=> Glycine + H2O + 5,10-Methylenetetrahydrofolate | cytoplasm | 2.1.2.1 | (6470.1) or (6470.2) | -
GNMT: glycine N-methyltransferase | S-Adenosyl-L-methionine + Glycine => S-Adenosyl-L-homocysteine + H+ + Sarcosine | cytoplasm | 2.1.1.156, 2.1.1.162, 2.1.1.20 | 27232.1 | -
SERHL: L-Serine hydro-lyase | L-Serine => 2-Aminoacrylate + H2O | cytoplasm | 4.3.1.17 | 10993.1 | -
2AMACHYD: 2-Aminoacrylate hydrolysis | 2-Aminoacrylate + H2O => Ammonium + Pyruvate | cytoplasm | 4.3.1.17 | - | -
BHMT: betaine-homocysteine S-methyltransferase | Glycine betaine + L-Homocysteine => N,N-Dimethylglycine + L-Methionine | cytoplasm | 2.1.1.5 | (23743.1) or (635.1) | -
GLYATm: glycine C-acetyltransferase | Acetyl-CoA + Glycine <=> L-2-Amino-3-oxobutanoate + CoA | mitochondrion | 2.3.1.29, 2.3.1.37 | 23464.1 | -
AOBUTDsm: L-2-amino-3-oxobutanoate decarboxylation, mitochondrial  (spontaneous) | L-2-Amino-3-oxobutanoate + H+ => Aminoacetone + CO2 | mitochondrion | 1.1.1.381 | - | -
THRD_L: L-threonine deaminase | L-Threonine => 2-Oxobutanoate + Ammonium | cytoplasm | 4.3.1.19 | 10993.1 | -
OBDHc: 2-Oxobutanoate dehydrogenase, cytosolic | 2-Oxobutanoate + CoA + NAD+ => CO2 + NADH + Propanoyl-CoA | cytoplasm | - | - | -
CHOLD2m: choline dehydrogenase (FAD acceptor), mitochondrial | Choline + FAD => Betaine aldehyde + FADH2 | mitochondrion | 1.1.99.1 | 55349.1 | -
BETALDHxm: betaine-aldehyde dehydrogenase, mitochondrial | Betaine aldehyde + H2O + NAD+ => Glycine betaine + 2 H+ + NADH | mitochondrion | 1.2.1.8 | - | -
AACTOOR: Aminoacetone:oxygen oxidoreductase(deaminating)(flavin-containing) | Aminoacetone + H2O + O2 => Hydrogen peroxide + Methylglyoxal + Ammonium | cytoplasm | 1.4.3.21, 1.4.3.4, 1.4.3.6 | 8639.1 | -
ALR: Aldose reductase | H2O + Methylglyoxal + NADP+ => 2 H+ + NADPH + Pyruvate | cytoplasm | 1.2.1.19, 1.2.1.23, 1.2.1.49 | 231.1 | -
GCCam: glycine-cleavage complex (lipoylprotein), mitochondrial | Glycine + H+ + Lipoylprotein <=> S-Aminomethyldihydrolipoylprotein + CO2 | mitochondrion | 1.4.4.2 | (275.1) and (1738.1) and (2731.1) and (2653.1) | -
GCCbim: glycine-cleavage complex (lipoylprotein) irreversible, mitochondrial | S-Aminomethyldihydrolipoylprotein + 5,6,7,8-Tetrahydrofolate => Dihydrolipolprotein + 5,10-Methylenetetrahydrofolate + Ammonium | mitochondrion | 2.1.2.10 | (275.1) and (1738.1) and (2731.1) and (2653.1) | -
GCCcm: glycine-cleavage complex (lipoylprotein), mitochondrial | Dihydrolipolprotein + NAD+ <=> H+ + Lipoylprotein + NADH | mitochondrion | 1.8.1.4 | (275.1) and (1738.1) and (2731.1) and (2653.1) | -
GCC2bim: glycine-cleavage system (lipoamide) irreversible, mitochondrial | S-aminomethyldihydrolipoamide + 5,6,7,8-Tetrahydrofolate => Dihydrolipoamide + 5,10-Methylenetetrahydrofolate + Ammonium | mitochondrion | 2.1.2.10 | (275.1) and (1738.1) and (2731.1) and (2653.1) | -
GCC2cm: glycine-cleavage complex (lipoamide), mitochondrial | Dihydrolipoamide + NAD+ <=> H+ + Lipoamide + NADH | mitochondrion | 1.8.1, 1.8.1.4 | (275.1) and (1738.1) and (2731.1) and (2653.1) | -
GCC2am: glycine-cleavage complex (lipoamide), mitochondrial | Glycine + H+ + Lipoamide <=> S-aminomethyldihydrolipoamide + CO2 | mitochondrion | 1.4.4.2 | (275.1) and (1738.1) and (2731.1) and (2653.1) | -